Reaction: (2Z,4Z)-2-amino-3-carboxymuconate 6-semialdehyde (MNXM1364153) + H(+) (MNXM1) = 2-aminomuconate 6-semialdehyde (MNXM1371250) + CO2 (MNXM13)
Mass and charge balanced.

The same reaction in each source database:
- BiGG: CO2 CO2 + 2-Aminomuconate 6-semialdehyde = H+ + 2 Amino 3 carboxymuconate semialdehyde C7H6NO5
- KEGG: 2-Amino-3-carboxymuconate semialdehyde <=> 2-Aminomuconate semialdehyde + CO2
- ModelSEED: H+ + 2-Amino-3-carboxymuconate semialdehyde = CO2 + 2-Aminomuconate semialdehyde

Names: Picolinic acid decarboxylase; 2-amino-3-carboxymuconate semialdehyde carboxy-lyase; 2-Amino-3-carboxymuconate semialdehyde carboxy-lyase; 2-amino-3-(3-oxoprop-1-en-1-yl)but-2-enedioate carboxy-lyase; 2-amino-3-(3-oxoprop-1-en-1-yl)but-2-enedioate carboxy-lyase (2-aminomuconate-semialdehyde-forming); 2-amino-3-(3-oxoprop-2-enyl)but-2-enedioate carboxy-lyase; R04323; alpha-amino-beta-carboxymuconate-epsilon-semialdehade decarboxylase; alpha-amino-beta-carboxymuconate-epsilon-semialdehyde beta-decarboxylase; aminocarboxymuconate-semialdehyde decarboxylase; picolinic acid carboxylase; picolinic acid decarboxylase
EC numbers: 4.1.1.45 (aminocarboxymuconate-semialdehyde decarboxylase)
Source identifiers: BiGG PCLAD, KEGG R04323, ModelSEED rxn03003
MetaNetX MNXR197736
